Organism: Yersinia pestis

Member: UDP-glucose 4-epimerase, gene galE (YPO1139), UniProt Q9F7D4, EC 5.1.3.2
  UDP-alpha-D-glucose = UDP-alpha-D-galactose [RHEA:22168]
  Cofactors: NAD(+)
Member: Galactokinase, gene galK (YPO1137), UniProt Q8ZGY3, EC 2.7.1.6
  alpha-D-galactose + ATP = alpha-D-galactose 1-phosphate + ADP + H(+) [RHEA:13553]
  Location: Cytoplasm
  Function: Catalyzes the transfer of the gamma-phosphate of ATP to D-galactose to form alpha-D-galactose-1-phosphate (Gal-1-P).
  Evidence for the pathway: by sequence model

Pathway: galactose metabolism (carbohydrate metabolism) in Yersinia pestis.
